Caption: A. Virions bind to cell-surface attachment molecules and receptors and are internalized through endocytosis. B. In the low pH of the endosome, viral glycoproteins mediate fusion of viral and cellular membranes, allowing disassembly of the virion and release of RNA into the cytoplasm. C. Viral RNA is translated into a polyprotein that is processed by viral and cellular proteases. D. Viral non-structural proteins replicate the genome RNA. E. Virus assembly occurs at the ER membrane, where capsid protein and viral RNA are enveloped by the ER membrane and glycoproteins to form immature virus particles. F. Immature virus particles are transported through the secretory pathway. In the low pH of the trans-Golgi, network (TGN) furin-mediated cleavage of prM drives maturation of the virus. G. Mature virus is released into the cytoplasm. Numbers shown in colored boxes refer to the pH of the respective compartments.
Paper: Closing the door on flaviviruses: Entry as a target for antiviral drug design. Rushika Perera, et al. Antiviral Res. ;80(1):11-22. PMC2646114, F1
Pathway figure: Closing the door on flaviviruses: Entry as a target for antiviral drug design
